Ortholog: diacylglycerol kinase (ATP)
KEGG ortholog K07029
Symbol: dagK
EC: 2.7.1.107

Reactions catalysed
* ATP + 1,2-Diacyl-sn-glycerol <=> ADP + Phosphatidate (R02240)

Pathways
* Glycerolipid metabolism (map00561)
* Glycerophospholipid metabolism (map00564)
* Metabolic pathways (map01100)
* Biosynthesis of secondary metabolites (map01110)

Functional classification
* Enzymes > 2. Transferases > 2.7  Transferring phosphorus-containing groups > 2.7.1  Phosphotransferases with an alcohol group as acceptor > 2.7.1.107  diacylglycerol kinase (ATP)

Genes in model organisms
* Bacillus subtilis subsp. subtilis 168: yerQ
* Mycobacterium tuberculosis H37Rv: Rv2252

Cross-references
* COG: COG1597
* GO: 0004143

References
* Owens RM et al. M. tuberculosis Rv2252 encodes a diacylglycerol kinase involved in the biosynthesis of phosphatidylinositol mannosides (PIMs). Mol Microbiol 60:1152-63 (2006) doi:10.1111/j.1365-2958.2006.05174.x
* Matsuoka S et al. The Bacillus subtilis essential gene dgkB is dispensable in mutants with defective lipoteichoic acid synthesis. Genes Genet Syst 86:365-76 (2011) doi:10.1266/ggs.86.365
